MNXR145194: Hexokinase (D-fructose:ATP)

Reaction: beta-D-fructose 6-phosphate + H(+) + ADP = beta-D-fructose + ATP
Mass and charge balanced.
EC numbers: 2.7.1.1 (hexokinase); 2.7.1.4 (fructokinase)

The same reaction in each source database:
- BiGG HEX7 (Hexokinase (D-fructose:ATP)): ADP C10H12N5O10P2 + D-Fructose 6-phosphate + H+ = ATP C10H12N5O13P3 + D-Fructose
- BiGG HEX7_1 (Hexokinase (D-fructose:ATP)): ADP C10H12N5O10P2 + D-Fructose 6-phosphate = ATP C10H12N5O13P3 + D-Fructose
- KEGG R03920 (ATP:D-fructose 6-phosphotransferase): ATP + beta-D-Fructose <=> ADP + beta-D-Fructose 6-phosphate
- MetaCyc FRUCTOKINASE-RXN (ATP:D-fructose 6-phosphotransferase): beta-D-fructofuranose + ATP => H+ + beta-D-fructofuranose 6-phosphate + ADP
- ModelSEED rxn15435 (ATP:D-fructose 6-phosphotransferase; D-fructokinase; D-fructose(D-mannose)kinase; R03920; fructokinase; fructokinase (phosphorylating); hexokinase): ATP + beta-D-Fructose = ADP + H+ + beta-D-Fructose 6-phosphate
- ModelSEED rxn19731 (fructokinase (phosphorylating); ATP:D-fructose 6-phosphotransferase; D-fructokinase; D-fructose(D-mannose)kinase; FRUCTOKINASE-RXN.d; fructokinase; hexokinase): ATP + beta-D-Fructose = ADP + H+ + beta-D-Fructose 6-phosphate
- ModelSEED rxn38344 (hexokinase; ATP:D-fructose 6-phosphotransferase; D-fructokinase; D-fructose(D-mannose)kinase; RXN-11503.n.maizeexp.BETA-D-FRUCTOSE; fructokinase; fructokinase (phosphorylating)): ATP + beta-D-Fructose = ADP + H+ + beta-D-Fructose 6-phosphate
